STRADA: pathway-derived functional interactions
Reactome functional interaction network. Organism: Homo sapiens.

- STRADA acts on [activation] BRSK1, BRSK2, MARK2, MARK4, SIK1, SIK2, SIK3, STK26.
- STRADA acts on [catalysis] PRKAA1, PRKAA2, PRKAB1, PRKAB2, PRKAG1, PRKAG2, PRKAG3.
- STRADA is acted on by [activation] PRKACA.
- STRADA is functionally linked, without direction, to [same complex, shared input] CAB39, CAB39L, STK11.